MNXR134311: reaction in the MetaNetX namespace

Reaction: indolin-3-one (MNXM1368772) + H2O (WATER) = indole (MNXM735090) + O2 (MNXM735438)
Not balanced or not checked.
Compounds:
- indolin-3-one (MNXM1368772; chebi:51628), C8H7NO, charge 0, SMILES O=C1CNC2=C1C=CC=C2
- H2O (WATER; mnx:WATER), H2O, charge 0, SMILES [H]O[H]
- indole (MNXM735090; chebi:16881), C8H7N, charge 0, SMILES C1=CC2=C(C=C1)NC=C2
- O2 (MNXM735438; chebi:15379), O2, charge 0, SMILES O=O
EC numbers: 1.14.16.-

The same reaction in each source database:
- ModelSEED rxn01681: O2 + 2 H+ + indol = H2O + Indoxyl
